# two-component system, OmpR family, response regulator MprA
KEGG ortholog K07669
Symbol: mprA

[Pathways]
  Two-component system (map02020)

[Functional classification]
  KEGG Orthology (KO) > Brite Hierarchies > Protein families: signaling and cellular processes > Two-component system
  Two-component system > OmpR family > MprB-MprA (maintenance of persistent infection)

[Genes in model organisms]
  Mycobacterium tuberculosis H37Rv: mprA

[Cross-references]
  COG: COG0745
  GO: 0000156

[References]
  Zahrt TC and Deretic V. Mycobacterium tuberculosis signal transduction system required for persistent infections. Proc Natl Acad Sci U S A 98:12706-11 (2001) PMID:11675502 [M.tuberculosis]
